Model, how mTORC1 signaling controls epidermal homeostasis and contributes to psoriasis
Epidermal mTORC1 Signaling Contributes to the Pathogenesis of Psoriasis and Could Serve as a Therapeutic Target. Claudia Buerger. Front Immunol. 2018;9:2786. PMC6284005, F2

Model, how mTORC1 signaling controls epidermal homeostasis and contributes to psoriasis. In healthy, basal keratinocytes, mTORC1 signaling pathway is active and controls proliferation while blocking differentiation. When cells leave the proliferative, basal compartment, mTORC1 is switched off and differentiation is enabled. Under inflammatory conditions, such as in psoriasis, mTORC1 is permanently activated, which leads to massive proliferation in the basal layer and disturbed keratinocyte differentiation in suprabasal layers, resulting in the phenotypic changes typical of psoriasis.
